MNXR193792: 3-O-phospho-polymannosyl GlcNAc-diphospho-ditrans,octacis-undecaprenol 3-phospho-methyltransferase

Reaction: S-adenosyl-L-homocysteine (MNXM1102167) + Escherichia coli serotype O:9 O antigen (MNXM1134138) = 3-O-phospho-alpha-D-Man-(1->2)-[alpha-D-Man-(1->3)-alpha-D-Man-(1->2)-alpha-D-Man-(1->2)-alpha-D-Man-(1->2)-alpha-D-Man-(1->3)]n-alpha-D-Man-(1->3)-alpha-D-Man-(1->3)-alpha-D-Man-(1->3)-alphaGlcNAc-PP-Und (MNXM1134137) + S-adenosyl-L-methionine (MNXM1363767)
Not balanced or not checked.
Compounds:
- S-adenosyl-L-homocysteine (MNXM1102167; chebi:57856), C14H20N6O5S, charge 0, SMILES NC1=NC=NC2=C1N=CN2[C@@H]1O[C@H](CSCC[C@H]([NH3+])C(=O)[O-])[C@@H](O)[C@H]1O
- Escherichia coli serotype O:9 O antigen (MNXM1134138; metacycM:CPD-24283), C148H245NO86P3*, charge -3, SMILES COP(=O)([O-])O[C@@H]1[C@H](O)[C@@H](O[*]O[C@@H]2[C@H](O)[C@@H](O[C@@H]3[C@H](O)[C@@H](O[C@@H]4[C@@H](O[C@@H]5[C@@H](O[C@@H]6[C@@H](O[C@@H]7[C@H](O)[C@@H](O[C@@H]8[C@H](O)[C@@H](O[C@@H]9[C@@H](O[C@@H]%10[C@@H](O[C@@H]%11[C@@H](O[C@@H]%12[C@H](O)[C@@H](O[C@@H]%13[C@H](O)[C@@H](O[C@@H]%14[C@H](O)[C@@H](O[C@H]%15[C@H](O)[C@@H](CO)O[C@H](OP(=O)([O-])OP(=O)([O-])OC/C=C(/C)CC/C=C(/C)CC/C=C(/C)CC/C=C(/C)CC/C=C(/C)CC/C=C(/C)CC/C=C(/C)CC/C=C(/C)CC/C=C(\C)CC/C=C(\C)CCC=C(C)C)[C@@H]%15NC(C)=O)O[C@H](CO)[C@H]%14O)O[C@H](CO)[C@H]%13O)O[C@H](CO)[C@H]%12O)O[C@H](CO)[C@@H](O)[C@@H]%11O)O[C@H](CO)[C@@H](O)[C@@H]%10O)O[C@H](CO)[C@@H](O)[C@@H]9O)O[C@H](CO)[C@H]8O)O[C@H](CO)[C@H]7O)O[C@H](CO)[C@@H](O)[C@@H]6O)O[C@H](CO)[C@@H](O)[C@@H]5O)O[C@H](CO)[C@@H](O)[C@@H]4O)O[C@H](CO)[C@H]3O)O[C@H](CO)[C@H]2O)O[C@H](CO)[C@H]1O
- 3-O-phospho-alpha-D-Man-(1->2)-[alpha-D-Man-(1->3)-alpha-D-Man-(1->2)-alpha-D-Man-(1->2)-alpha-D-Man-(1->2)-alpha-D-Man-(1->3)]n-alpha-D-Man-(1->3)-alpha-D-Man-(1->3)-alpha-D-Man-(1->3)-alphaGlcNAc-PP-Und (MNXM1134137; metacycM:CPD-24282), C147H242NO86P3*, charge -4, SMILES CC(=O)N[C@H]1[C@@H](OP(=O)([O-])OP(=O)([O-])OC/C=C(/C)CC/C=C(/C)CC/C=C(/C)CC/C=C(/C)CC/C=C(/C)CC/C=C(/C)CC/C=C(/C)CC/C=C(/C)CC/C=C(\C)CC/C=C(\C)CCC=C(C)C)O[C@H](CO)[C@@H](O)[C@@H]1O[C@H]1O[C@H](CO)[C@@H](O)[C@H](O[C@H]2O[C@H](CO)[C@@H](O)[C@H](O[C@H]3O[C@H](CO)[C@@H](O)[C@H](O[C@H]4O[C@H](CO)[C@@H](O)[C@H](O)[C@@H]4O[C@H]4O[C@H](CO)[C@@H](O)[C@H](O)[C@@H]4O[C@H]4O[C@H](CO)[C@@H](O)[C@H](O)[C@@H]4O[C@H]4O[C@H](CO)[C@@H](O)[C@H](O[C@H]5O[C@H](CO)[C@@H](O)[C@H](O[C@H]6O[C@H](CO)[C@@H](O)[C@H](O)[C@@H]6O[C@H]6O[C@H](CO)[C@@H](O)[C@H](O)[C@@H]6O[C@H]6O[C@H](CO)[C@@H](O)[C@H](O)[C@@H]6O[C@H]6O[C@H](CO)[C@@H](O)[C@H](O[C@H]7O[C@H](CO)[C@@H](O)[C@H](O[*]O[C@H]8O[C@H](CO)[C@@H](O)[C@H](OP(=O)([O-])[O-])[C@@H]8O)[C@@H]7O)[C@@H]6O)[C@@H]5O)[C@@H]4O)[C@@H]3O)[C@@H]2O)[C@@H]1O
- S-adenosyl-L-methionine (MNXM1363767; chebi:59789), C15H23N6O5S, charge 1, SMILES C[S+](CC[C@H]([NH3+])C(=O)[O-])C[C@H]1O[C@@H](N2C=NC3=C2N=CN=C3N)[C@H](O)[C@@H]1O
EC numbers: 2.1.1.294 (3-O-phospho-polymannosyl GlcNAc-diphospho-ditrans,octacis-undecaprenol 3-phospho-methyltransferase)

The same reaction in each source database:
- MetaCyc RXN-22283: S-adenosyl-L-methionine + 3-O-phospho-alpha-D-Man-(1->2)-[alpha-D-Man-(1->3)-alpha-D-Man-(1->2)-alpha-D-Man-(1->2)-alpha-D-Man-(1->2)-alpha-D-Man-(1->3)]n-alpha-D-Man-(1->3)-alpha-D-Man-(1->3)-alpha-D-Man-(1->3)-alphaGlcNAc-PP-Und => S-adenosyl-L-homocysteine + Escherichia coli serotype O:9 O antigen
